TLR signalling - TLR1, TLR2, TLR4, TLR5, TLR6 and TLR10 are expressed on the surface of the cell whereas TLR3, TLR7, TLR8 and TLR9 in intracellular vesicles like endosome and lysosomes
TLRs in pulmonary diseases. Shweta Arora, et al. Life Sci. 2019 Sep 15;233:116671-116671. PMC7094289, F1

TLR signalling - TLR1, TLR2, TLR4, TLR5, TLR6 and TLR10 are expressed on the surface of the cell whereas TLR3, TLR7, TLR8 and TLR9 in intracellular vesicles like endosome and lysosomes. All TLRs except TLR3 activates MyD88 pathway, TLR3 and TLR4 activate TRIF pathway. When ligand binds to the TLR receptors, adaptor molecules MyD88 and TRIF bind to the TIR domain either directly or indirectly via bridge molecules TIRAP and TRAM. MyD88 now recruits IRAK4 which in turn phosphorylate and activate IRAK1/2. The activated IRAKs now interact with TRAF6. This IRAK-TRAF6 complex recruits and activates TAK1. It also gets activated directly by MyD88 and RIP1. Activated TAK1 activates IKK complex and MAPKs. IKK complex phosphorylates and subsequently degrade Iκβ by proteasomes leading to release of transcription factor (TF) NF-κβ whereas activated MAPKs releases transcription factor AP1 by activating JNK1/2 and p38. These TFs translocate into the nucleus and bind to their corresponding TF binding segment on the DNA to induce transcription of cytokines, chemokines, interferons, interleukins etc. In TRIF pathway, TRIF binds to TIR domain via bridge molecule TRAM. TRIF binds TRAF3 and TRAF6. By binding to TRAF6 it normally activates MyD88 pathway whereas by binding with TRAF3 it activates TKB1 which further phosphorylates and activates IRF3 and IRF7. Their homodimers enter nucleus and binds to its binding segment on DNA and transcribe IFN-α and IFN-β.

Possible Homo sapiens genes, matched automatically to the figure's text: MYD88, TIRAP, IRAK4, TRAF6, TRAF3, IRF3, IRF7
